simple (SBML model, repository Biometris/sbmlpbk)

Compartments: gut (size 1) ; blood (size 5.18) ; liver (size 1.799) ; rest-of-body (size 63.021) ; urine (size 1) 

Species
- amount of chemical in gut: symbol AGut; in gut; initial 0
- amount of chemical in blood: symbol ABlood; in blood; initial 0
- amount of chemical in liver: symbol ALiver; in liver; initial 0
- amount of chemical in rest-of-body: symbol ARest; in rest-of-body; initial 0
- amount of chemical in urine: symbol AUrine; in urine; initial 0

Reactions
1. _J0: amount of chemical in gut <=> amount of chemical in liver
   rate = AGut * Ka
2. _J1: amount of chemical in blood <=> amount of chemical in liver
   rate = QL * ABlood / Blood
3. _J2: amount of chemical in liver <=> amount of chemical in blood
   rate = QL * ALiver / Liver / PCLiver
4. _J3: amount of chemical in blood <=> amount of chemical in rest-of-body
   rate = QR * ABlood / Blood
5. _J4: amount of chemical in rest-of-body <=> amount of chemical in blood
   rate = QR * ARest / Rest / PCRest
6. _J5: amount of chemical in blood <=> amount of chemical in urine
   rate = ABlood / Blood * CLUrine

Rules and equations
- Blood = BW * VBc
- Liver = BW * VLc
- Rest = BW * VRc
- QC = QCC * BW^0.75
- QL = QC * QLc
- QR = QC * QRc

Parameters
BW (body weight) = 70 10^3 gram; VRc (rest-of-body as fraction of total bodyweight) = 0.9003 litre 10^3 gram^-1; VLc (liver as fraction of total bodyweight) = 0.0257 litre 10^3 gram^-1; VBc (blood as fraction of total bodyweight) = 0.074 litre 10^3 gram^-1; QCC (cardiac output as function of body weight) = 15 litre 3600*second^-1 10^3 gram^-0.75; QRc (fraction of blood flow to rest-of-body) = 0.773 dimensionless; QLc (fraction of blood flow to liver) = 0.227 dimensionless; PCLiver (partition coefficient liver:blood) = 2 dimensionless; PCRest (partition coefficient rest:blood) = 1.2 dimensionless; CLUrine (urinary excretion rate) = 10 litre 3600*second^-1; Ka (absorption rate from gut to liver) = 0.05 3600*second^-1